MNXR111258: reaction in the MetaNetX namespace

Reaction: toluene-4-sulfonate (MNXM1371313) + O2 (MNXM735438) = sulfate (MNXM58) + 4-methylphenol (MNXM828)
Not balanced or not checked.
Compounds:
- toluene-4-sulfonate (MNXM1371313; chebi:27023), C7H7O3S, charge -1, SMILES CC1=CC=C(S(=O)(=O)[O-])C=C1
- O2 (MNXM735438; chebi:15379), O2, charge 0, SMILES O=O
- sulfate (MNXM58; chebi:16189), O4S, charge -2, SMILES O=S(=O)([O-])[O-]
- 4-methylphenol (MNXM828; chebi:17847), C7H8O, charge 0, SMILES CC1=CC=C(O)C=C1
EC numbers: 1.14.13.-

The same reaction in each source database:
- KEGG R07663: Toluene-4-sulfonate + Oxygen <=> 4-Cresol + Sulfate
- ModelSEED rxn39849: O2 + H+ + Tosylate = Sulfate + p-Cresol
